An enzyme

[Reaction]
  Epimerization of D-glucuronate in heparosan-N-sulfate to L-iduronate.

[Reactions in KEGG]
  Heparosan-N-sulfate D-glucuronate <=> Heparosan-N-sulfate L-iduronate (R04389)

[Pathways]
  Glycosaminoglycan biosynthesis - heparan sulfate / heparin (map00534)
  Metabolic pathways (map01100)

This enzyme is heparosan-N-sulfate-glucuronate 5-epimerase.
EC 5.1.3.17
Class: Isomerases > Racemases and epimerases > Acting on carbohydrates and derivatives
Systematic name: poly[(1->4)-beta-D-glucuronosyl-(1->4)-N-sulfo-alpha-D-glucosaminyl] glucurono-5-epimerase
Also called: heparosan epimerase; heparosan-N-sulfate-D-glucuronosyl 5-epimerase; C-5 uronosyl epimerase; polyglucuronate epimerase; D-glucuronyl C-5 epimerase; poly[(1,4)-beta-D-glucuronosyl-(1,4)-N-sulfo-alpha-D-glucosaminyl] glucurono-5-epimerase

[Comment]
  The enzyme acts on D-glucosyluronate residues in N-sulfated heparosan polymers, converting them to L-iduronate, thus modifying the polymer to heparan-N-sulfate. The enzyme requires that at least the N-acetylglucosamine residue linked to C-4 of the substrate has been deacetylated and N-sulfated, and activity is highest with fully N-sulfated substrate. It does not act on glucuronate residues that are O-sulfated or are adjacent to N-acetylglucosamine residues that are O-sulfated at the 6 position. Thus the epimerization from D-glucuronate to L-iduronate occurs after N-sulfation of glucosamine residues but before O-sulfation. Not identical with EC 5.1.3.19 chondroitin-glucuronate 5-epimerase or with EC 5.1.3.36, heparosan-glucuronate 5-epimerase.

[Orthologs]
  heparosan-N-sulfate-glucuronate 5-epimerase (GLCE, K01793): human GLCE

[History]
  EC 5.1.3.17 created 1984, modified 2015

[References]
  Backstrom G et al. Biosynthesis of heparin. Assay and properties of the microsomal uronosyl C-5 epimerase. J Biol Chem 254:2975-82 (1979) PMID:107165
  Jacobsson I et al. Biosynthesis of heparin. Substrate specificity of heparosan N-sulfate D-glucuronosyl 5-epimerase. J Biol Chem 259:1056-63 (1984) PMID:6420398
  Hagner-McWhirter A et al. Biosynthesis of heparin/heparan sulfate: kinetic studies of the glucuronyl C5-epimerase with N-sulfated derivatives of the Escherichia coli K5 capsular polysaccharide as substrates. Glycobiology 10:159-71 (2000) PMID:10642607
